Sporulation proteins/ other (part 2 of 2)

Organism: Bacillus subtilis 168
Source: SubtiWiki functional category

Genes and their functions (part 2 of 2):
- sigKC (BSU_26390): late mother cell-specific gene expression
   product: RNA polymerase sporulation-specific sigma factor (SigK) (3' part of the interrupted sigK gene)
- sodF (BSU_19330): detoxification of oxygen radicals
   product: superoxide dismutase
   reaction: 2 superoxide + 2 H+ => O2 + H2O2 (according to UniProt)
   cofactors: contains an iron-sulfur cluster
- splA (BSU_13920): regulation of the splA-splB operon
   product: transcriptional regulator
- splB (BSU_13930): protection of spore DNA against photodamage
   product: spore photoproduct lyase
   reaction: repairs a special thymine dimer (5-thyminyl-5,6-dihydrothymine), which is commonly called spore photoproduct at the early germination phase; (5R)-5,6-dihydro-5-(thymidin-7-yl)thymidine in DNA => thymidine dimer in DNA (according to UniProt)
   cofactors: Fe-S cluster [PMID 29292548]; uses the [4Fe-4S] cluster to reduce SAM
- spmA (BSU_23180): germination
   product: spore maturation protein (spore core dehydratation)
   localization: cell membrane (according to UniProt)
- spmB (BSU_23170): germination
   product: spore maturation protein (spore core dehydratation)
- spoIIAA (BSU_23470): control of sigF activity
   product: anti-anti-sigF
   modification: phosphorylation on (Ser-58 OR Ser-59) by spoIIAB[PMID 17218307], [PMID 16493705]
- spoIIAB (BSU_23460): control of sigF activity; phosphorylation and inactivation of spoIIAA
   product: anti-sigma factor, protein serine kinase
   reaction: phosphorylation of spoIIAA; negative regulator (by binding) of sigF; ATP + L-seryl-[protein] => ADP + H+ + O-phospho-L-seryl-[protein] (according to UniProt); ATP + L-threonyl-[protein] => ADP + H+ + O-phospho-L-threonyl-[protein] (according to UniProt)
- spoIID (BSU_36750): dissolution of the septal cell wall
   product: lytic transglycosylase
   reaction: degrades the glycan strands of the peptidoglycan into disaccharide units [PMID 20159959], enhances spoIIP activity [PMID 20159959]; required for proper localization of spoIIQ (together with spoIIP) [PMID 23834622]
   localization: cell membrane [PMID 20159959]; the complex of spoIID, spoIIM, and spoIIP localizes at the leading edge of the mother cell engulfing membrane and is essential and rate limiting for membrane migration [PMID 20382772, 12502745]; localization of the spoIID-spoIIM-spoIIP complex to the septal membrane depends on spoIIB [PMID 36066101]
- spoIIIAA (BSU_24430): activation of sigG
   product: AAA protease
   localization: membrane protein [PMID 18485064]
- spoIIIAB (BSU_24420): activation of sigG
   product: component of a type III secretion system
   localization: membrane protein [PMID 18485064]
- spoIIIAC (BSU_24410): activation of sigG
   product: component of a type III secretion system
   localization: membrane protein [PMID 18485064]
- spoIIIAD (BSU_24400): activation of sigG
   product: component of a type III secretion system
   localization: membrane protein [PMID 18485064]
- spoIIIAE (BSU_24390): activation of sigG
   product: component of a type III secretion system
   localization: membrane protein [PMID 18485064], insertion into the membrane requires yidC1 [PMID 18485064]
- spoIIIAF (BSU_24380): activation of sigG
   product: component of a type III secretion system
   localization: membrane protein [PMID 18485064]
- spoIIIAG (BSU_24370): activation of sigG
   product: component of a type III secretion system
   localization: membrane protein, in membranes that surround the forespore, this requires SpoIIIAH and SpoIIQ [PMID 19609349, 18485064]; forms an oligomeric ring-like conduit in the space between the mother cell and forespore membranes [PMID 27681621]
- spoIIIAH (BSU_24360): activation of sigG, forespore encasement by the spore coat
   product: part of the transmembrane channel linking the mother cell and the forespore
   reaction: required for forespore encasement by the spore coat [PMID 22171814]
   localization: membrane protein, forms a transmembrane channel linking the mother cell and the forespore (with spoIIQ) [PMID 22431604, 22431613, 22171814, 18485064]; proper recruitment to the sporulation septum on the mother cell side requires spoIIQ [PMID 23834622]
- spoIIID (BSU_36420): regulation of mother cell gene expression
   product: transcriptional regulator
   reaction: binds its DNA targets as a monomeric protein (possible due to the two DNA-binding motifs) [PMID 20061473]
- spoIIIM (BSU_25060): closure of septal pore
   product: single LysM domain-containing protein
   reaction: stabilization of septal pore during engulfment [PMID 33383000]
   localization: forms a septal focus in the engulfing membrane, this depends on SpoIIIE
- spoIIM (BSU_23530): dissolution of the septal cell wall
   product: sporulation protein
   localization: cytoplasm (according to Swiss-Prot); the complex of spoIID, spoIIM, and spoIIP localizes at the leading edge of the mother cell engulfing membrane and is essential and rate limiting for membrane migration [PMID 20382772, 12502745]; localization of the spoIID-spoIIM-spoIIP complex to the septal membrane depends on spoIIB [PMID 36066101]
- spoIIP (BSU_25530)
   product: cell wall hydrolase
   reaction: removes the stem peptides from the cell wall and cleaves the cross-links between them [PMID 20159959]; required for proper localization of spoIIQ (together with spoIID) [PMID 23834622]
   effectors: activity is stimulated by interaction with spoIID [PMID 20159959]
   localization: cell membrane [PMID 20159959]; the complex of spoIID, spoIIM, and spoIIP localizes at the leading edge of the mother cell engulfing membrane and is essential and rate limiting for membrane migration [PMID 20382772, 12502745]; localization of SpoIIP to the leading edge depends on peptidoglycan synthesis at the leading edge of the engulfing membrane [PMID 27852437]; localization of the spoIID-spoIIM-spoIIP complex to the septal membrane depends on spoIIB [PMID 36066101]
- spoIIQ (BSU_36550): forespore encasement by the spore coat
   product: part of the transmembrane channel linking the mother cell and the forespore
   reaction: required for forespore encasement by the spore coat [PMID 22171814]; required for the recruitment of spoIIIAH to the sporulation septum on the mother cell side [PMID 23834622]; required for the proper localization and stability of spoIIE [PMID 38904397, 26929302]
   localization: membrane protein, forms a transmembrane channel linking the mother cell and the forespore (with spoIIIAH) [PMID 22431604, 22431613, 22171814]; septal membranes on the forespore side [PMID 27381174]; proper localization requires spoIIIAH, gerM and degradation of septal peptidoglycan by the cell wall hydrolases spoIID and spoIIP [PMID 23834622]
- spoIIR (BSU_36970): control of sigE activation
   product: morphological chekcpoint for sigE processing
   reaction: interacts with and activates the pro-sigE protease spoIIGA in the intermembrane space between the forespore and the mother cell [PMID 22111992]
   modification: likely acylated on Thr-27 [PMID 22111992]
   localization: localizes initially to the forespore septal membrane (in a spoIIGA-dependent manner), is then exported to the intermembrane space between the forespore and the mother cell [PMID 22111992]
- spoIISA (BSU_12830): programmed cell death
   product: toxin
   localization: cell membrane [PMID 20863891]
- spoIVB (BSU_24230): control of sigK activation
   product: serine protease
   reaction: Self-cleaves 52-Val-|-Asn-53, 62-Ala-|-Phe-63 and 74-Val-|-Thr-75 at the N-terminus of SpoIVB (according to UniProt)
   localization: secreted from the forespore to the intracellular space between the mother cell and the forespore [PMID 24243021]
- spoIVCA (BSU_25770): excision of the Skin element, creation of the sigK gene
   product: site-specific DNA recombinase
- spoIVFA (BSU_27980): control of sigK activation
   product: inhibitor of spoIVFB metalloprotease
   localization: integral mother cell membrane protein [PMID 24243021, 11959848]
- spoIVFB (BSU_27970): processing of pro-sigma-K to active sigK
   product: intramembrane metalloprotease
   reaction: processing of pro-sigma-K to active sigK [PMID 19805276]
   cofactors: Zn2+ [PMID 35007155]
   effectors: ATP regulates substrate access to the active site and renders cleavage sensitive to the cellular energy level [PMID 19805276]; spoIVFB is kept inactive by the interaction with spoIVFA and bofA [PMID 35471152, 15087499]
   localization: mother cell integral membrane protein [PMID 24243021, 11959848]
- spoVAA (BSU_23440): spore maturation
   localization: inner spore membrane [PMID 26731423]
- spoVAB (BSU_23430): spore maturation
   localization: cell membrane (according to UniProt)
- spoVAC (BSU_23420): spore maturation
   product: subunit of dipicolinate uptake complex
   reaction: forms a membrane channel with spoVAEB [PMID 35654455]; forms a membrane complex with spoVAEB and spoVAD in vitro [PMID 35654455]
   localization: inner spore membrane [PMID 26731423, 35654455]
- spoVB (BSU_27670): spore cortex peptidoglycan synthesis
   product: sporulation-specific MurJ family lipid II flippase
   localization: cell membrane (according to UniProt)
- spoVD (BSU_15170): synthesis of spore peptidoglycan
   product: penicillin-binding protein (spore cortex)
   reaction: synthesis of spore peptidoglycan [PMID 8289242]; protects spoVE from proteolytic degradation [PMID 20417640]
   effectors: intramolecular disulfide bonds between two Cys residues are reduced by stoA, this is rquired for activity of SpoVD [PMID 19919673]
   localization: intermembrane space that separates forespores from mother cells [PMID 19919673]; outer forespore membrane [PMID 20417640]
- spoVE (BSU_15210): spore cortex peptidoglycan synthesis
   product: SEDS family peptidoglycan glycosyltransferase
   localization: integral membrane protein, forespore [PMID 17981970]
- spoVFA (BSU_16730): dipicolic acid production
   product: dipicolinate synthase (subunit A)
   reaction: (S)-2,3-dihydrodipicolinate + NADP+ => dipicolinate + H+ + NADPH (according to UniProt)
- spoVFB (BSU_16740): dipicolic acid production
   product: dipicolinate synthase (subunit B)
   reaction: (S)-2,3-dihydrodipicolinate + NADP+ => dipicolinate + H+ + NADPH (according to UniProt)
- spoVIF (BSU_11810): required for spore coat assembly and resistance
   localization: cytoplasm (according to Swiss-Prot)
- spoVK (BSU_17420): spore maturation
   product: AAA+ ATPase chaperone
   reaction: interacts with and promotes murG peptidoglycan glycosyltransferase activity during sporulation [PMID 39405354]; has ATPase activity: ATP + H2O => ADP + H+ + phosphate [PMID 39405354]
   localization: forespore [PMID 39405354]
- spoVR (BSU_09400): spore cortex synthesis
- spoVT (BSU_00560): regulation of forespore gene expression
   product: transcriptional regulator
   localization: Cytoplasm (Homogeneous) [PMID 16479537]
- spoVV (BSU_15030): transport of dipicolinic acid across the outer forespore membrane
   product: dipicolinic acid transporter
   reaction: transport of dipicolinic acid across the outer forespore membrane [PMID 28945739]
   localization: outer forespore membrane [PMID 28945739]
- sprB (BSU_19820): excision of SP-beta prophage
   product: recombination directionality factor for the excision of the SP-beta prophage
- spsA (BSU_37910): spore crust polysaccharide synthesis
   product: nucleotide-sugar-dependent glycosyltransferase
- spsC (BSU_37890): legionaminic acid synthesis
   product: aminotransferase
   reaction: legionaminic acid synthesis [PMID 32817102]
   cofactors: PLP [PMID 12429098]
   localization: binds the outer surface of the forming spore [PMID 14602648]
- spsD (BSU_37880): legionaminic acid synthesis
   reaction: required for spore crust assembly, legionaminic acid synthesis [PMID 32817102]
- spsE (BSU_37870): legionaminic acid synthesis
   product: legionaminic acid synthase
   reaction: required for spore crust assembly, legionaminic acid synthesis [PMID 32817102]
- spsF (BSU_37860): spore crust polysaccharide synthesis
   product: CMP-legionaminic acid synthase
   reaction: required for spore crust assembly, transfer of legionaminic acid to the spore surface [PMID 32817102]
- spsG (BSU_37850): legionaminic acid synthesis
   reaction: required for spore crust assembly, legionaminic acid synthesis [PMID 32817102]
   localization: cell membrane (according to UniProt)
- spsI (BSU_37840): rhamnose biosynthesis, spore crust polysaccharide synthesis
   product: glucose-1-phosphate thymidylyltransferase
   EC: 2.7.7.24
   reaction: α-D-glucose-1-phosphate + dTTP + H+ => dTDP-α-D-glucose + ppi [PMID 22960854]
   localization: outer spore coat [PMID 26577401]
- spsJ (BSU_37830): rhamnose biosynthesis, spore crust polysaccharide synthesis
   product: dTDP-glucose-4,6-dehydratase
   EC: 4.2.1.46
   reaction: dTDP-glucose => dTDP-4-dehydro-6-deoxyglucose [PMID 22960854]
- spsK (BSU_37820): rhamnose biosynthesis, spore crust polysaccharide synthesis
   product: dTDP-4-dehydrorhamnose reductase
   EC: 1.1.1.133
- spsL (BSU_37810): rhamnose biosynthesis, spore crust polysaccharide synthesis
   product: dTDP -4-dehydrorhamnose-3,5-epimerase
   EC: 5.1.3.13
- sqhC (BSU_19320): biosynthesis of sporulenes
   product: squalene-hopene cyclase
   reaction: sporulenol => H2O + tetraprenyl-β-curcumene (according to UniProt); production of sporulenes, polycyclic terpenoid lipids [PMID 18436644]; protection of the spore against oxidative stress [PMID 18436644]
   localization: surrounds the forespores [PMID 18436644]
- sscA (BSU_09958): spore coat assembly
   product: small spore protein
- ssdC (BSU_04630): assembly of the spore cortex
   product: spore shape determinant C
   modification: phosphorylated on Thr-197 and Thr-201 [PMID 20509597]
   localization: cell membrane [PMID 33315869]; forms a discontinuous, dynamic ring-like structure in the peripheral membrane of the mother cell, near the mother cell proximal pole of the forespore [PMID 33315869]; localization depends on spoVM, spoIVA, spoVID, and safA [PMID 33315869]
- stoA (BSU_13840): spore cortex formation, maturation of spoVD in the forespore outer membrane
   product: thiol-disulfide oxidoreductase
   reaction: reduction of intramolecular disulfide bonds in spoVD in the forespore outer membrane [PMID 19919673]
   localization: forespore envelope [PMID 19919673]
- tlp (BSU_18030): unknown
   product: thioredoxin-like protein
   localization: spore core (according to Swiss-Prot)
- tuaF (BSU_35560): biosynthesis of teichuronic acid
   localization: cell membrane (according to UniProt)
- tuaG (BSU_35550): biosynthesis of teichuronic acid
   product: sugar transferase
- tuaH (BSU_35540): biosynthesis of teichuronic acid
   product: sugar transferase
- usd (BSU_36430): required for translation of spoIIID
   product: putative spoIIID leader peptide
- uxaA (BSU_12390): hexuronate utilization
   product: altronate hydrolase
   EC: 4.2.1.7
   reaction: D-altronate => 2-dehydro-3-deoxy-D-gluconate + H2O (according to UniProt)
- uxaB (BSU_12380): hexuronate utilization
   product: tagaturonate reductase
   EC: 1.1.1.58
   reaction: D-altronate + NAD+ => keto-D-tagaturonate + NADH (according to UniProt)
- uxuA (BSU_12340): hexuronate utilization
   product: D-mannonate hydrolyase
   EC: 4.2.1.8
   reaction: D-mannonate => 2-dehydro-3-deoxy-D-gluconate + H2O (according to UniProt)
- yabP (BSU_00600): sporulation
   localization: forespore outer membrane (according to UniProt)
- yabT (BSU_00660): control of DNA integrity during spore development
   product: Ser/Thr kinase
   reaction: phosphorylation of recA on Ser-2 [PMID 23634894]; phosphorylation of EF-Tu on Thr-63 during sporulation [PMID 26056311]; phosphorylation of yabA on Thr-71 [PMID 29619013]; ATP + L-seryl-[protein] => ADP + H+ + O-phospho-L-seryl-[protein] (according to UniProt); ATP + L-threonyl-[protein] => ADP + H+ + O-phospho-L-threonyl-[protein] (according to UniProt)
   effectors: autophosphorylation is stimulated by non-specific binding to DNA [PMID 23634894]
   localization: colocalizes strongly with the septal membrane separating the mother cells from the forespore [PMID 23634894]
- ybaK (BSU_01520): unknown
   product: sporulation protein
- ybxH (BSU_02080): unknown
   product: sporulation protein
- ycgF (BSU_03090): unknown
   localization: cell membrane (according to UniProt)
- ycgG (BSU_03100): unknown
- yckC (BSU_03390): unknown
   localization: cell membrane (according to UniProt)
- yckD (BSU_03400): unknown
- ydcA (BSU_04610): unknown
   localization: membrane (according to SwissProt)
- ydfR (BSU_05530): unknown
   product: inner spore membrane protein
   localization: cell membrane (according to UniProt)
- ydfS (BSU_05540): stabilization of spore inner membrane proteins against wet heat
   product: inner spore membrane protein
   localization: inner spore membrane [PMID 37113233]
- ydgA (BSU_05560): unknown
- ydhF (BSU_05730): unknown
   localization: extracellular (signal peptide) [PMID 18957862], lipid modification as retention signal
- ydjP (BSU_06280): unknown
- yeaA (BSU_06290): unknown
- yesJ (BSU_06920): unknown
- yesK (BSU_06930): unknown
   localization: cell membrane (according to UniProt)
- yfhD (BSU_08490): survival of ethanol stress and low temperatures
- yfhE (BSU_08500): survival of stress conditions and low temperatures
- yfhS (BSU_08640): unknown
- yfkD (BSU_07930): unknown
- yfnD (BSU_07310): unknown
- yfnE (BSU_07300): unknown
- yfnF (BSU_07290): unknown
- yfnG (BSU_07280): unknown
- yfnH (BSU_07270): unknown
   EC: 2.7.7.33
   reaction: α-D-glucose 1-phosphate + CTP + H+ => CDP-D-glucose + diphosphate (according to UniProt)
- yhaL (BSU_09940): Sporulation
   localization: cell membrane (according to UniProt)
- yhbH (BSU_08980): Sporulation
- yhcM (BSU_09140): unknown
- yhcO (BSU_09165): unknown
- yhcQ (BSU_09180): unknown
   localization: spore wall (according to Swiss-Prot)
- yhcV (BSU_09230): unknown
- yhfM (BSU_10280): unknown
- yhfW (BSU_10390): unknown
   cofactors: Fe-S cluster [PMID 29292548]
- yhxC (BSU_10400): unknown
- yisZ (BSU_10910): sulfate reduction and activation
   product: adenylylsulfate kinase
   EC: 2.7.1.25
   reaction: adenosine 5'-phosphosulfate + ATP => 3'-phosphoadenylyl sulfate + ADP + H+ (according to UniProt)
- yitA (BSU_10920): sulfate reduction and activation
   product: sulfate adenylyltransferase
   EC: 2.7.7.4
   reaction: ATP + H+ + sulfate => adenosine 5'-phosphosulfate + diphosphate (according to UniProt)
- yitB (BSU_10930): sulfate reduction and activation
   product: phospho-adenylylsulfate sulfotransferase
   EC: 1.8.4.8
   reaction: [thioredoxin]-disulfide + adenosine 3',5'-bisphosphate + 2 H+ + sulfite => 3'-phosphoadenylyl sulfate + [thioredoxin]-dithiol (according to UniProt)
   localization: cytoplasm (according to Swiss-Prot)
- yitC (BSU_10940): unknown
   reaction: (2R)-O-phospho-3-sulfolactate + H2O => (R)-3-sulfolactate + phosphate (according to UniProt)
- yitD (BSU_10950): biosynthesis of L-sulfolactate
   product: phosphosulfolactate synthase
   EC: 4.4.1.19
   reaction: H+ + phosphoenolpyruvate + sulfite => (2R)-O-phospho-3-sulfolactate (according to UniProt)
- yitF (BSU_10970): unknown
- yitG (BSU_10980): unknown
   localization: cell membrane (according to UniProt)
- yjaV (BSU_11290): Sporulation
- yjcA (BSU_11790): unknown
   localization: cell membrane (according to UniProt)
- yjfA (BSU_12110): unknown
   localization: extracellular (signal peptide) [PMID 18957862]
- yjmC (BSU_12320): unknown
   localization: cytoplasm (according to Swiss-Prot)
- yjmD (BSU_12330): utilization of dulcitol
   product: galactitol-1-phosphate dehydrogenase
- yjmF (BSU_12350): unknown
- ykoV (BSU_13410): non-homologous end joining DNA repair, repair of gapped DNA substrates
   product: DNA-end-binding protein Ku
   reaction: stimulation of ligD non-homologous end-joining activity [PMID 23691176, 26961308]; binds at the DNA double-strand breaks and recruits the ligase LigD to seal the break [PMID 15778718, 16518468]
   localization: associates with the nucleoid during germination [PMID 16497325]
- ykvI (BSU_13710): unknown
   localization: cell membrane (according to UniProt)
- ykvQ (BSU_13790): unknown
- ylbB (BSU_14950): unknown
- ylbC (BSU_14960): unknown
- ylbE (BSU_14980): unknown
- ylmC (BSU_15360): unknown
   product: sporulation protein
- yloB (BSU_15650): accumulation of calcium in the spore
   product: ATP-driven Ca2+ pump
   EC: 3.6.3.8
   reaction: transport of calcium ions from the mother cell to the forespore [PMID 30602489]; there is no indication for an implication of yloB in Mg2+ uptake (based on mutant phenotypes, failure to complement mutants defective in Mg2+ uptake) [PMID 24415722]; ATP + Ca2+ + H2O => ADP + Ca2+ + H+ + phosphate (according to UniProt)
   localization: cell membrane [PMID 30602489]
- ylxW (BSU_15250): unknown
- ylxX (BSU_15260): unknown
   localization: cell membrane (according to UniProt)
- ylyA (BSU_15440): control of sigG-dependent transcription
   product: modulator of sigG-containing RNA polymerase
   localization: located at the cell periphery [PMID 18720851]
- ymxH (BSU_16720): unknown
   product: sporulation protein
- yndA (BSU_17720): unknown
- yngE (BSU_18210): mother cell metabolism, leucine utilization
   product: methylcrotonoyl-CoA carboxylase, subunit
   EC: 6.4.1.4
   reaction: 3-methylbut-2-enoyl-CoA + Biotin-CO2 -- 3-methyl-glutaconyl-CoA +  biotin [PMID 19935659]
- yngF (BSU_18220): mother cell metabolism, leucine utilization
   product: methylglutaconyl-CoA hydratase
   EC: 4.2.1.18
   reaction: 3-methylglutaconyl-CoA --→(S)-3-hydroxy-3-methylglutaryl-CoA [PMID 19935659]
- yngG (BSU_18230): mother cell metabolism, leucine utilization
   product: 3-hydroxy-3-methylglutaryl-coenzyme A (HMG-CoA) lyase
   EC: 4.1.3.4
   reaction: (S)-3-hydroxy-3-methylglutaryl-CoA => acetyl-CoA + acetoacetate [PMID 19935659]
- yngH (BSU_18240): mother cell metabolism, leucine utilization
   product: methylcrotonoyl-CoA carboxylase, subunit
   EC: 6.4.1.4
   reaction: ATP + hydrogencarbonate + N6-biotinyl-L-lysyl-[protein] => ADP + H+ + N6-carboxybiotinyl-L-lysyl-[protein] + phosphate (according to UniProt); acetyl-CoA + ATP + hydrogencarbonate => ADP + H+ + malonyl-CoA + phosphate (according to UniProt)
   cofactors: biotin
- yngHB (BSU_18239): mother cell metabolism, leucine utilization
   product: acyl-CoA carboxylase subunit
   cofactors: biotin [PMID 24816803]
- yngI (BSU_18250): mother cell metabolism, leucine utilization
   product: aceto-acetyl-CoA ligase
   EC: 6.2.1.16
   reaction: ATP + acetoacetate + CoA <=> AMP + diphosphate + acetoacetyl-CoA [PMID 19935659]
- yngJ (BSU_18260): mother cell metabolism, leucine utilization
   product: 3-methylbutanoyl-CoA dehydrogenase
   EC: 1.3.99.10
   reaction: 3-methylbutanoyl-CoA -→ 3-methylbut-2-enoyl-CoA [PMID 19935659]; A + 2,3-saturated acyl-CoA => 2,3-dehydroacyl-CoA + AH2 (according to UniProt)
   cofactors: FAD (according to UniProt)
- yoaR (BSU_18720): unknown
- yoaW (BSU_18780): unknown
   localization: extracellular (signal peptide) [PMID 18957862]
- yobW (BSU_19110): unknown
   localization: cell membrane (according to UniProt)
- yocL (BSU_19250): unknown
- yodH (BSU_19600): unknown
- yodP (BSU_19700): unknown
   product: beta-lysine acetyltransferase
- yodQ (BSU_19710): unknown
   product: putative deacylase
- yodR (BSU_19720): unknown
   EC: 2.8.3.9
- yodS (BSU_19730): unknown
- yodT (BSU_19740): unknown
   cofactors: PLP (according to UniProt)
- yokU (BSU_19689): unknown
- yozQ (BSU_18600): unknown
- ypfB (BSU_22900): unknown
   localization: cytoplasm (according to Swiss-Prot)
- yphA (BSU_22860): unknown
   localization: cell membrane (according to UniProt)
- ypjB (BSU_22520): unknown
   localization: membrane (according to UniProt)
- ypqA (BSU_22240): unknown
   localization: cytoplasm (according to Swiss-Prot)
- ypzA (BSU_21950): unknown
- ypzF (BSU_22019): unknown
- yqcK (BSU_25800): unknown
- yqfC (BSU_25360): unknown
- yqfD (BSU_25350): sporulation
   localization: polar (Septum) [PMID 16479537]
- yqfQ (BSU_25150): unknown
   localization: cytoplasm (according to Swiss-Prot)
- yqfX (BSU_25080): unknown
- yqhG (BSU_24590): unknown
- yqhH (BSU_24580): unknown
- yqhP (BSU_24500): unknown
   localization: cell membrane (according to UniProt)
- yqhQ (BSU_24490): survival of stress conditions
   localization: cell membrane (according to UniProt)
- yqjC (BSU_23930): unknown
- yqxA (BSU_25520): unknown
- yqzG (BSU_24650): unknown
- yrkC (BSU_26560): unknown
- yrrD (BSU_27470): unknown
   product: forespore-specific sporulation protein
- yrrS: unknown
- ytcB (BSU_30870): unknown
   product: putative UDP-glucose epimerase
- ytcC (BSU_30880): lipopolysaccharide biosynthesis
   product: sporulation protein
- yteA (BSU_30840): unknown
   product: sporulation protein
- yteV (BSU_30080): unknown
   product: sporulation protein
- ytfI (BSU_29510): unknown
   product: sporulation protein
- ytlA (BSU_30595): unknown
   product: putative ABC transporter (binding protein)
   localization: cell membrane (according to UniProt)
- ytlC (BSU_30610): unknown
   product: ABC transporter (ATP-binding protein)
- ytlD (BSU_30620): unknown
   product: ABC transporter (permease)
   localization: cell membrane (according to UniProt)
- ytrH (BSU_29239): unknown
   product: sporulation protein
- ytrI (BSU_29240): spore cortex formation
   product: sporulation protein
   localization: cell membrane (according to UniProt)
- ytvI (BSU_29160): unknown
   product: sporulation protein
   localization: cell membrane (according to UniProt)
- ytxC (BSU_28960): unknown
- yuiC (BSU_32070): unknown
   product: stationary phase survival protein, sporulation protein
- yurS (BSU_32650): unknown
   product: sporulation protein
- yusN (BSU_32860): unknown
- yuzA (BSU_31380): unknown
- yveA (BSU_34470): unknown
   product: similar to aspartate/ glutamate transporter
   localization: cell membrane (according to UniProt)
- ywcA (BSU_38240): unknown
   reaction: the protein is involved in acetate transport [PMID 26060272]; the protein is not involved in proline transport [PMID 24142252]
   localization: cell membrane (according to UniProt)
- ywcB (BSU_38230): unknown
   localization: cell membrane (according to UniProt)
- ywjD (BSU_37200): protection of developing and dormant spores against UV DNA damage
   product: UV-damage-endonuclease
- ywjE (BSU_37190): phospholipid biosynthesis
   product: minor cardiolipin synthetase
   localization: cell membrane (according to UniProt)
- ywnJ (BSU_36540): unknown
   localization: cell membrane (according to UniProt)
- ywrJ (BSU_36040): unknown
   product: sporulation protein
   modification: phosphorylated on Ser-208 [PMID 20509597]
- yxeD (BSU_39590): unknown
- yxjF (BSU_38970): 3-hydroxybutyrate utilization
   product: 3-hydroxybutyrate dehydrogenase
- yyaC (BSU_40950): unknown
   product: sporulation protein
- yyaD (BSU_40940): unknown
   product: sporulation protein
